Methyl ethyl ketone degradation pathway (EAWAG Biocatalysis/Biodegradation Database)

Methyl ethyl ketone, also known as 2-butanone, is a clear, colorless liquid with a fragrant, mint-like odor. It is used as a solvent and in making plastics, textiles, and paints. Biologically, it can serve as a source of carbon and energy for a number of different bacteria and fungi. This pathway is based on Eubanks et al., 1974.
Organisms known to start this pathway: Nocardia sp. LSU-169.

Reactions in order from the starting compound:
1. Methyl ethyl ketone + O2 => Ethyl acetate + H2O; catalysed by 2-butanone oxidase (EC 1.2.3.-); rule bt0423: methyl Ketone to Alkyl acetate; reference: Eubanks EF, Forney FW, Larson AD. J Bacteriol (1974) 120(3): 1133-43.
2. Ethyl acetate + H2O => Acetate + Ethanol; catalysed by acetylesterase (EC 3.1.1.6); rule bt0024: Ester to Alcohol + Carboxylate; reference: Eubanks EF, Forney FW, Larson AD. J Bacteriol (1974) 120(3): 1133-43.
3. Ethanol + NADP+ => Acetaldehyde + NADPH + H+; catalysed by NADP-dependent alcohol dehydrogenase (EC 1.1.1.71); rule bt0001: primary Alcohol to Aldehyde; reference: Nosova T, Jousimies-Somer H, Kaihovaara P, Jokelainen K, Heine R, Salaspuro M. Alcohol Clin Exp Res (1997) 21(3): 489-94.

Text map:
                     Methyl ethyl ketone (MEK)
                   Nocardia sp. strain LSU-169
                               |
                               |
                               | 2-butanone oxidase
                               |
                               |
                               v
                         Ethyl acetate
                               |
                               |
                               | acetylesterase
                               |
                               |
                               v
                     Acetate   +   Ethanol
                        |             |
                        |             |
                        |             | NADP-dependent
                        |             | alcohol dehydrogenase
                        |             |
                        |             |
                        |             v
                        |        Acetaldehyde
                        |             |
                        |             |
                        |             |
                        |             |
                        |             |
                        |             |
                        v             v
                  Intermediary    Intermediary
                   Metabolism      Metabolism
                     (KEGG)          (KEGG)